Reaction: 100 GDP (MNXM1103285) + mannose-inositol phosphorylceramide, ceramide-3 (24C), yeast-specific (MNXM8862) = 100 GDP-alpha-D-mannose (MNXM1104188) + Inositol phosphorylceramide, ceramide-3 (24C), yeast-specific (MNXM8740)
Not balanced or not checked.
Compounds:
- GDP (MNXM1103285; chebi:58189), C10H12N5O11P2, charge -3, SMILES NC1=NC2=C(N=CN2[C@@H]2O[C@H](COP(=O)([O-])OP(=O)([O-])[O-])[C@@H](O)[C@H]2O)C(=O)N1
- mannose-inositol phosphorylceramide, ceramide-3 (24C), yeast-specific (MNXM8862; seedM:cpd15263)
- GDP-alpha-D-mannose (MNXM1104188; chebi:57527), C16H23N5O16P2, charge -2, SMILES NC1=NC2=C(N=CN2[C@@H]2O[C@H](COP(=O)([O-])OP(=O)([O-])O[C@H]3O[C@H](CO)[C@@H](O)[C@H](O)[C@@H]3O)[C@@H](O)[C@H]2O)C(=O)N1
- Inositol phosphorylceramide, ceramide-3 (24C), yeast-specific (MNXM8740; seedM:cpd15247)

The same reaction in each source database:
- ModelSEED: GDP-mannose + 0.01 Inositol phosphorylceramide, ceramide-3 (24C), yeast-specific = GDP + H+ + 0.01 mannose-inositol phosphorylceramide, ceramide-3 (24C), yeast-specific

Names: mannose-inositol phosphorylceramide synthase (ceramide-3, 24C), yeast-specific; MIPCS324_SC

Source identifiers: ModelSEED rxn09583
MetaNetX MNXR144657
